Pathway: tricarboxylic acid cycle
Organism: Chlamydia pneumoniae (Chlamydophila pneumoniae)

Class: Carbohydrate metabolism

Sub-pathway: (S)-malate from fumarate
Step 1 of 1: Fumarate hydratase class II, gene fumC (CPn_1013), UniProt Q9Z6P6, EC 4.2.1.2
  (S)-malate = fumarate + H2O [RHEA:12460]
  Location: Cytoplasm
  Function: Involved in the TCA cycle. Catalyzes the stereospecific interconversion of fumarate to L-malate.
  Evidence for the pathway: by sequence model

Sub-pathway: succinate from succinyl-CoA (ligase route)
Step 1 of 1: Succinate--CoA ligase [ADP-forming] subunit beta, gene sucC (CPn_0973), UniProt Q9Z6T6, EC 6.2.1.5
  succinyl-CoA + ADP + phosphate => succinate + ATP + CoA [RHEA:17661]
  succinyl-CoA + GDP + phosphate => GTP + succinate + CoA [RHEA:22120]
  Cofactors: Mg(2+)
  Function: Succinyl-CoA synthetase functions in the citric acid cycle (TCA), coupling the hydrolysis of succinyl-CoA to the synthesis of either ATP or GTP and thus represents the only step of substrate-level phosphorylation in the TCA. The beta subunit provides nucleotide specificity of the enzyme and binds the substrate succinate, while the binding sites for coenzyme A and phosphate are found in the alpha subunit.
  Evidence for the pathway: by sequence model
